MNXR184630: cysteinylglycine-S-conjugate dipeptidase

Reaction: glycine + felinine = S-(3-methylbutan-3-yl)-L-cysteinylglycine + H2O
Mass and charge balanced.
Compounds:
- glycine (MNXM29; chebi:57305), C2H5NO2, charge 0, SMILES [NH3+]CC(=O)[O-]
- felinine (MNXM53175; chebi:39390), C8H17NO3S, charge 0, SMILES CC(C)(CCO)SC[C@H](N)C(=O)O
- S-(3-methylbutan-3-yl)-L-cysteinylglycine (MNXM819066; metacycM:CPD-21345), C10H20N2O4S, charge 0, SMILES CC(C)(CCO)SC[C@H]([NH3+])C(=O)NCC(=O)[O-]
- H2O (WATER; mnx:WATER), H2O, charge 0, SMILES [H]O[H]
EC numbers: 3.4.13.23 (cysteinylglycine-S-conjugate dipeptidase)

The same reaction in each source database:
- MetaCyc RXN-19731: S-(3-methylbutan-3-yl)-L-cysteinylglycine + H2O => felinine + glycine
- ModelSEED rxn42473: H2O + 3-methylbutanol-cysteinylglycine = Glycine + S-(4-hydroxy-1-methylpentanyl)-L-cysteine
